# Diroximel fumarate (JAN/USAN/INN)
KEGG drug D11154
Also called: Vumerity (TN)

## Properties
Formula: C11H13NO6
Exact mass: 255.0743
Mol weight: 255.22

## Efficacy
Immunomodulator

## Diseases
Multiple sclerosis

## Classification
Anatomical Therapeutic Chemical (ATC) classification > L ANTINEOPLASTIC AND IMMUNOMODULATING AGENTS > L04 IMMUNOSUPPRESSANTS > L04A IMMUNOSUPPRESSANTS > L04AX Other immunosuppressants > L04AX09 Diroximel fumarate
USP drug classification > Central Nervous System Agents > Multiple Sclerosis Agents > Diroximel Fumarate
New drug approvals in Europe [br08329.html] > European public assessment reports (EPAR) authorised medicine
New drug approvals in the USA, Europe and Japan [br08328.html] > Approval dates by FDA, EMA and PMDA

## Comment
Treatment of multiple sclerosis
ATC code: L04AX09
Product: D11154<US>

## Cross-references
PubChem: 376219078
